MNXR190070: L-Phenylalanine,tetrahydrobiopterin:oxygen oxidoreductase (4-hydroxylating) Phenylalanine, tyrosine and tryptophan biosynthesis

Reaction: 5,6,7,8-tetrahydrobiopterin (MNXM1364258) + O2 (MNXM735438) + L-phenylalanine (MNXM741664) = (6R)-L-erythro-6,7-dihydrobiopterin (MNXM730235) + L-tyrosine (MNXM76) + H2O (WATER)
Mass and charge balanced.
EC numbers: 1.14.16.1 (phenylalanine 4-monooxygenase); 1.14.16.4 (tryptophan 5-monooxygenase)

The same reaction in each source database:
- BiGG PHETHPTOX (L-Phenylalanine,tetrahydrobiopterin:oxygen oxidoreductase (4-hydroxylating) Phenylalanine, tyrosine and tryptophan biosynthesis): H2O H2O + L-Tyrosine + 6,7-Dihydrobiopterin = O2 O2 + L-Phenylalanine + Tetrahydrobiopterin
- SABIO-RK 1884: L-Phenylalanine + O2 + Tetrahydrobiopterin = H2O + L-Tyrosine + 6,7-Dihydrobiopterin
